Drug: Ezetimibe and simvastatin
KEGG drug D10257
Also called: Vytorin (TN)

[Properties]
- Component: Ezetimibe, Simvastatin

[Efficacy]
- Antihyperlipidemic

[Diseases]
- Hyperlipidemia
- Homozygous familial hypercholesterolemia

[Metabolism]
- Transporter: SLCO1B1

[Class]
- Transporter substrate
- DG02856  SLCO1B1 substrate

[Classification]
- Anatomical Therapeutic Chemical (ATC) classification > C CARDIOVASCULAR SYSTEM > C10 LIPID MODIFYING AGENTS > C10B LIPID MODIFYING AGENTS, COMBINATIONS > C10BA Combinations of various lipid modifying agents > C10BA02 Simvastatin and ezetimibe
- USP drug classification > Cardiovascular Agents > Cardiovascular Agents, Combinations > Ezetimibe/ Simvastatin
- Drug groups > Transporter substrate > DG02856  SLCO1B1 substrate
- Drug metabolizing enzymes and transporters [br08309.html] > Drug transporters

[Comment]
- Simvastatin is a substrate for OATP1B1.
- ATC code: C10BA02
- Product: D10257<US>

[Cross-references]
- PubChem: 163312288
